Slaframine (cpd03695) in ModelSEED biochemistry

formula C10H19N2O2, charge 1, mass 240.0; SMILES CC(=O)O[C@H]1CCN2C[C@@H]([NH3+])CCC12; InChIKey YYIUHLPAZILPSG-SMILAEQMSA-O

Synonyms: (-)-Slaframine

KEGG C06185

Formed in:
- 1-Indolizidinone => Slaframine (rxn12067)
Consumed in:
- Slaframine => L-Pipecolate (rxn04573)